GNE-618
organism not stated, Comparative Toxicogenomics Database, MeSH C000591154

GNE-618 results in decreased activity of protein:
- NAMPT (PMID 25505128)
